ModelSEED biochemistry: compounds

heptyl sulfate (cpd39178): formula C7H15O4S, charge -1; SMILES CCCCCCCOS(=O)(=O)[O-]; InChIKey MIHVYISIUZTFER-UHFFFAOYSA-M; MetaCyc CPD-21775; ChEBI 157689; reaction: O2 + 2-Oxoglutarate + heptyl sulfate => CO2 + Succinate + Sulfate + H+ + Heptanal (rxn55933)
nonyl sufate (cpd39179): formula C9H19O4S, charge -1; SMILES CCCCCCCCCOS(=O)(=O)[O-]; InChIKey KETHQOOVMIVLCH-UHFFFAOYSA-M; synonyms nonyl sulfate; MetaCyc CPD-21776; ChEBI 157690; reaction: O2 + 2-Oxoglutarate + nonyl sufate => CO2 + Succinate + Sulfate + H+ + nonanal (rxn55935)
(2S)-2-amino-5-hydroxy-4-oxopentanoate residue (cpd39180): formula C5H8NO3R2, charge 1; SMILES *[NH2+][C@@H](CC(=O)CO)C(*)=O; synonyms an [HMP-P synthase]-3-(2-hydroxyacetyl)-L-alanine; MetaCyc Prot-1-hydroxy-2-oxopropylalanine; ChEBI 157692; reaction: 4 H2O + 2 Fe+3 + Protein-Histidines + N(6)-(pyridoxal phosphate)-L-lysine residue <=> 3 H+ + 3-Oxopropanoate + 4-Amino-5-phosphomethyl-2-methylpyrimidine + 2 Fe+2 + BCCP-monomers + (2S)-2-amino-5-hydroxy-4-oxopentanoate residue (rxn60435)
3'-end deoxyribonucleotide 2,3-dehydro-2,3-deoxyribose phosphate residue (cpd39183): formula C10H14O10P2R2, charge -2; SMILES *[C@H]1C[C@H](OP(=O)([O-])OC[C@@H](O)/C=C/C=O)[C@@H](COP(*)(=O)[O-])O1; ChEBI 157695
3'-end 2'-deoxyribonucleotide 3'-(L-tyrosyl-phosphate) residue (cpd39184): formula C14H17NO10P2R2, charge -2; SMILES *[C@H]1C[C@H](OP(=O)([O-])Oc2ccc(C[C@H]([NH3+])C(=O)[O-])cc2)[C@@H](COP(*)(=O)[O-])O1; ChEBI 157696
5'-end L-tyrosyl-2'-deoxyribonucleotide residue (cpd39185): formula C14H17NO8PR2, charge -1; SMILES *O[C@H]1C[C@H](*)O[C@@H]1COP(=O)([O-])Oc1ccc(C[C@H]([NH3+])C(=O)[O-])cc1; ChEBI 157697
(2E,4S)-4,5-dihydroxypent-2-enal (cpd39191): formula C5H8O3, charge 0; SMILES O=C/C=C/[C@H](O)CO; InChIKey MERWVFZVBUHPAV-WYPBCBNTSA-N; ChEBI 157706; reaction: H2O + a 3'-end 2'-deoxyribonucleotide-(2,3-dehydro-2,3-deoxyribose 5'-phosphate)-DNA <=> H+ + (2E,4S)-4,5-dihydroxypent-2-enal + a 3'end (2'-deoxyribonucleotide 3'-phosphate)-DNA (rxn55941)
N(6)-[(2E)-4-hydroxy-3-methylbut-2-en-1-yl]-2-(methylsulfanyl)adenosine 5'-phosphate residue (cpd39192): formula C16H21N5O7PR2S, charge -1; SMILES *O[C@H]1[C@@H](O)[C@H](n2cnc3c(NC/C=C(\C)CO)nc(SC)nc32)O[C@@H]1COP(*)(=O)[O-]; ChEBI 157739
2-heptyl-1-methoxy-4(1H)-quinolinone (cpd39200): formula C17H23NO2, charge 0; SMILES CCCCCCCc1cc(=O)c2ccccc2n1OC; InChIKey IDTUWEWAKTXKFB-UHFFFAOYSA-N; synonyms 2-heptyl-1-methoxyquinolin-4(1H)-one; MetaCyc CPD-23995; ChEBI 157769; reaction: S-Adenosyl-L-methionine + 2-heptyl-1-hydroxy-4(1H)-quinolinone <=> S-Adenosyl-homocysteine + H+ + 2-heptyl-1-methoxy-4(1H)-quinolinone (rxn55979)
3-bromo-2-heptyl-1-hydroxy-4(1H)-quinolinone (cpd39201): formula C16H20BrNO2, charge 0; SMILES CCCCCCCc1c(Br)c(=O)c2ccccc2n1O; InChIKey CWANSYKGRXASKS-UHFFFAOYSA-N; ChEBI 157778; reaction: S-Adenosyl-L-methionine + 3-bromo-2-heptyl-1-hydroxy-4(1H)-quinolinone <=> S-Adenosyl-homocysteine + H+ + 3-bromo-2-heptyl-1-methoxy-4(1H)-quinolinone (rxn55980)
3-bromo-2-heptyl-1-methoxy-4(1H)-quinolinone (cpd39202): formula C17H22BrNO2, charge 0; SMILES CCCCCCCc1c(Br)c(=O)c2ccccc2n1OC; InChIKey LIRPXMMSNXPIQP-UHFFFAOYSA-N; ChEBI 157779; reaction: S-Adenosyl-L-methionine + 3-bromo-2-heptyl-1-hydroxy-4(1H)-quinolinone <=> S-Adenosyl-homocysteine + H+ + 3-bromo-2-heptyl-1-methoxy-4(1H)-quinolinone (rxn55980)
3-methyl-1-oxo-2-[3-oxo-3-(pyrrolidin-1-yl)propyl]-1,5-dihydrobenzo[4,5]imidazo[1,2-a]pyridine-4-carbonitrile (cpd39203): formula C20H20N4O2, charge 0; SMILES Cc1c(CCC(=O)N2CCCC2)c(=O)n2c([nH]c3ccccc32)c1C#N; InChIKey AEVYTKKOGUOZJH-UHFFFAOYSA-N; MetaCyc CPD-23996; ChEBI 158799; reaction: S-Adenosyl-L-methionine + 3-methyl-1-oxo-2-[3-oxo-3-(pyrrolidin-1-yl)propyl]-1,5-dihydrobenzo[4,5]imidazo[1,2-a]pyridine-4-carbonitrile <=> S-Adenosyl-homocysteine + H+ + 3,5-dimethyl-1-oxo-2-[3-oxo-3-(pyrrolidin-1-yl)propyl]-1,5-dihydrobenzo[4,5]imidazo[1,2-a]pyridine-4-carbonitrile (rxn55981)
3,5-dimethyl-1-oxo-2-[3-oxo-3-(pyrrolidin-1-yl)propyl]-1,5-dihydrobenzo[4,5]imidazo[1,2-a]pyridine-4-carbonitrile (cpd39204): formula C21H22N4O2, charge 0; SMILES Cc1c(CCC(=O)N2CCCC2)c(=O)n2c3ccccc3n(C)c2c1C#N; InChIKey XUCPFEBLRWHXIN-UHFFFAOYSA-N; synonyms 3-methyl-1-oxo-2-[3-oxo-3-(pyrrolidin-1-yl)propyl]-N-methyl-1,5-dihydrobenzo[4,5]imidazo[1,2-a]pyridine-4-carbonitrile; MetaCyc CPD-23997; ChEBI 158993; reaction: S-Adenosyl-L-methionine + 3-methyl-1-oxo-2-[3-oxo-3-(pyrrolidin-1-yl)propyl]-1,5-dihydrobenzo[4,5]imidazo[1,2-a]pyridine-4-carbonitrile <=> S-Adenosyl-homocysteine + H+ + 3,5-dimethyl-1-oxo-2-[3-oxo-3-(pyrrolidin-1-yl)propyl]-1,5-dihydrobenzo[4,5]imidazo[1,2-a]pyridine-4-carbonitrile (rxn55981)
11alpha-hydroxyprogesterone (cpd39207): formula C21H30O3, charge 0; SMILES CC(=O)[C@H]1CC[C@H]2[C@@H]3CC=C4CC(=O)CC[C@]4(C)[C@H]3[C@H](O)C[C@]12C; InChIKey AADGIVANXMJZCW-QJSKAATBSA-N; synonyms (11alpha)-11-hydroxypregn-4-ene-3,20-dione; 11alpha-hydroxypregn-4-ene-3,20-dione; 4-pregnen-11alpha-ol-3,20-dione; ChEBI 16076; reaction: O2 + 2 H+ + Progesterone + Donor-H2 <=> H2O + Sulfur-Acceptors + 11alpha-hydroxyprogesterone (rxn49193)
medicarpin (cpd39209): formula C16H14O4, charge 0; SMILES COc1ccc2c(c1)OC1c3ccc(O)cc3OCC21; InChIKey NSRJSISNDPOJOP-UHFFFAOYSA-N; synonyms 9-methoxy-6a,11a-dihydro-6H-[1]benzofuro[3,2-c]chromen-3-ol; MetaCyc Medicarpin; ChEBI 16114; reaction: 4'-methoxyisoflavan-2',4,7-triol => H2O + medicarpin (rxn50386)
6-methoxymellein (cpd39210): formula C11H12O4, charge 0; SMILES COc1cc(O)c2c(c1)CC(C)OC2=O; InChIKey AIFNAMVERSBWPS-UHFFFAOYSA-N; synonyms 2,4-Dihydro-8-hydroxy-6-methoxy-3-methyl-1H-2-benzopyran-1-one; 3,4-dihydro-8-hydroxy-6-methoxy-3-methylisocoumarin; 3-methyl-6-methoxy-8-hydroxy-3,4-dihydroisocoumarin; 6-Methoxy-8-hydroxy-3-methyl-3,4-dihydroisocoumarin; 6-Mhmd-isocoumarin; 8-hydroxy-6-methoxy-3-methyl-3,4-dihydro-1H-isochromen-1-one; 8-hydroxy-6-methoxy-3-methylisochroman-1-one; ChEBI 16252; reaction: S-Adenosyl-L-methionine + 6-Hydroxymellein <=> S-Adenosyl-homocysteine + H+ + 6-methoxymellein (rxn48963)
(R)-vicianin (cpd39212): formula C19H25NO10, charge 0; SMILES N#C[C@H](O[C@@H]1O[C@H](CO[C@H]2OC[C@H](O)[C@H](O)[C@H]2O)[C@@H](O)[C@H](O)[C@H]1O)c1ccccc1; InChIKey YYYCJNDALLBNEG-HTSYZHAISA-N; synonyms (2R)-[beta-L-arabinopyranosyl-(1->6)-beta-D-glucopyranosyloxy](phenyl)acetonitrile; ChEBI 16358; reaction: H2O + (R)-vicianin <=> Vicianose + MANDELONITRILE (rxn48877)
sabinene hydrate (cpd39213): formula C10H18O, charge 0; SMILES CC(C)C12CCC(C)(O)C1C2; InChIKey KXSDPILWMGFJMM-UHFFFAOYSA-N; synonyms 5-isopropyl-2-methylbicyclo[3.1.0]hexan-2-ol; ChEBI 16377; reaction: H2O + Geranyldiphosphate => PPi + sabinene hydrate (rxn49285)
2-dehydro-D-glucose (cpd39216): formula C6H10O6, charge 0; SMILES O=C1C(O)O[C@H](CO)[C@@H](O)[C@@H]1O; InChIKey FYWIDDXZIOQEQU-SVXWRWBYSA-N; synonyms D-arabino-hexopyranos-2-ulose; ChEBI 16609; reaction: O2 + D-Glucose => H2O2 + 2-dehydro-D-glucose (rxn48624)
2-methylpropanal O-methyloxime (cpd39217): formula C5H11NO, charge 0; SMILES CON=CC(C)C; InChIKey BWDHKWDASNPZLC-UHFFFAOYSA-N; synonyms N-methoxy-2-methylpropan-1-imine; ChEBI 16616; reaction: S-Adenosyl-L-methionine + 2-methylpropanal oxime <=> S-Adenosyl-homocysteine + H+ + 2-methylpropanal O-methyloxime (rxn48657)
a flavonol 3-O-[beta-D-xylosyl-(1->2)-beta-D-glycoside] (cpd39218): formula C26H23O12R5, charge 0; SMILES *c1cc(*)c2c(=O)c(O[C@@H]3OC(CO)C(O)C(O)C3O[C@@H]3OC[C@@H](O)[C@H](O)[C@H]3O)c(-c3cc(*)c(*)c(*)c3)oc2c1; synonyms flavonol 3-O-[beta-D-xylosyl-(1->2)-beta-D-glycoside]; ChEBI 16658; reaction: UDP-xylose + a flavonol 3-O-glycoside <=> UDP + H+ + a flavonol 3-O-[beta-D-xylosyl-(1->2)-beta-D-glycoside] (rxn49295)
allo-aromadendrene (cpd39219): formula C15H24, charge 0; SMILES C=C1CCC2C([C@@H]3[C@H](C)CC[C@H]13)C2(C)C; InChIKey ITYNGVSTWVVPIC-LRUBOHGLSA-N; synonyms (4aS,7R,7aR)-1,1,7-trimethyl-4-methylidene-2,3,4a,5,6,7,7a,7b-octahydro-1aH-cyclopropa[e]azulene; ChEBI 166670; reaction: Farnesyldiphosphate => PPi + allo-aromadendrene (rxn56306)
3'-deoxy-3',4'-didehydro-CTP (cpd39220): formula C9H11N3O13P3, charge -3; SMILES Nc1ccn([C@@H]2OC(COP(=O)([O-])OP(=O)(O)OP(=O)([O-])[O-])=C[C@H]2O)c(=O)n1; InChIKey DGUQXKKDZHTKIE-HTRCEHHLSA-K; synonyms ({[(4R,5R)-5-(4-amino-2-oxo-1,2-dihydropyrimidin-1-yl)-4-hydroxy-4,5-dihydrofuran-2-yl]methylphosphonato}oxy)(phosphonatooxy)phosphinate; 3'-deoxy-3',4'-didehydro-CTP tetranion; ddh-CTP tetraanion; ddh-CTP(4-); ddhCTP tetraanion; ddhCTP(4-); ChEBI 166821; reaction: S-Adenosyl-L-methionine + CTP + H+ + Donor-H2 <=> H2O + L-Methionine + 5'-Deoxyadenosine + Sulfur-Acceptors + 3'-deoxy-3',4'-didehydro-CTP (rxn55983)
N(6)-methylcarbamoyl-2'-deoxyadenosine 5'-monophosphate residue (cpd39221): formula C12H14N6O6PR2, charge -1; SMILES *O[C@H]1C[C@H](n2cnc3c(NCC(N)=O)ncnc32)O[C@@H]1COP(*)(=O)[O-]; ChEBI 166827
tachysterol 3 (cpd39222): formula C27H44O, charge 0; SMILES CC1=C(/C=C/C2=CCC[C@]3(C)[C@@H]([C@H](C)CCCC(C)C)CC[C@@H]23)C[C@@H](O)CC1; InChIKey YUGCAAVRZWBXEQ-FMCTZRJNSA-N; synonyms (3S,6E)-9,10-secocholesta-5(10),6,8-trien-3-ol; (3beta,6E)-9,10-secocholesta-5(10),6,8-trien-3-ol; (6E)-(3S)-9,10-seco-5(10),6,8-cholestatrien-3-ol; (6E)-9,10-secocholesta-5(10),6,8-trien-3beta-ol; (6E)-tacalciol; tacalciol; tachysterol3; ChEBI 166835; reaction: Previtamin D(3) + Sulfur-Acceptors <=> tachysterol 3 (rxn55991)
lumisterol 3 (cpd39223): formula C27H44O, charge 0; SMILES CC(C)CCC[C@@H](C)[C@H]1CC[C@H]2C3=CC=C4C[C@@H](O)CC[C@@]4(C)[C@@H]3CC[C@]12C; InChIKey UCTLRSWJYQTBFZ-XMVWLVNMSA-N; synonyms 9beta,10alpha-cholesta-5,7-dien-3beta-ol; ChEBI 166836; reaction: Previtamin D(3) + Sulfur-Acceptors <=> lumisterol 3 (rxn55992)
S-[(5R)-5-hydroxy-L-lysyl]-L-methionine sulfilimine residue (cpd39224): formula C11H21N3O3R4S, charge 2; SMILES *[NH2+][C@@H](CC[C@@H](O)C/N=S(\C)CC[C@H]([NH2+]*)C(*)=O)C(*)=O; ChEBI 166866
S-(L-lysyl)-L-methionine sulfilimine residue (cpd39225): formula C11H21N3O2R4S, charge 2; SMILES *[NH2+][C@@H](CCCC/N=S(\C)CC[C@H]([NH2+]*)C(*)=O)C(*)=O; ChEBI 166867
(5S)-C-methyl-L-arginine residue (cpd39226): formula C7H16N4OR2, charge 2; SMILES *[NH2+][C@H](CC[C@H](C)[NH+]=C(N)N)C(*)=O; ChEBI 166868
N-acetylnoradrenaline (cpd39227): formula C10H13NO4, charge 0; SMILES CC(=O)NCC(O)c1ccc(O)c(O)c1; InChIKey WEFKVTFPZQEBGF-UHFFFAOYSA-N; ChEBI 166875; reaction: Acetyl-CoA + noradrenaline <=> CoA + H+ + N-acetylnoradrenaline (rxn56033)
N-butanoyltyramine (cpd39228): formula C12H17NO2, charge 0; SMILES CCCC(=O)NCCc1ccc(O)cc1; InChIKey UCELBUIXQQYTKJ-UHFFFAOYSA-N; ChEBI 166900; reaction: Butyryl-CoA + Tyramine <=> CoA + H+ + N-butanoyltyramine (rxn56034)
N-hexanoyltyramine (cpd39229): formula C14H21NO2, charge 0; SMILES CCCCCC(=O)NCCc1ccc(O)cc1; InChIKey OOAYUBIIDJANMN-UHFFFAOYSA-N; ChEBI 166901; reaction: Tyramine + Hexanoyl-CoA <=> CoA + H+ + N-hexanoyltyramine (rxn56035)
noradrenaline (cpd39230): formula C8H12NO3, charge 1; SMILES [NH3+]CC(O)c1ccc(O)c(O)c1; InChIKey SFLSHLFXELFNJZ-UHFFFAOYSA-O; ChEBI 166902; reaction: Acetyl-CoA + noradrenaline <=> CoA + H+ + N-acetylnoradrenaline (rxn56033)
an inositol phosphomannosyl-alpha-1->6-inositol-1-phospho-N-acyl-4R-hydroxysphinganine (cpd39232): formula C37H68NO25P2R, charge -2; SMILES *C(=O)N[C@@H](COP(=O)([O-])O[C@@H]1[C@H](O)[C@H](O)[C@@H](O)[C@H](O)[C@H]1O[C@H]1O[C@H](COP(=O)([O-])O[C@@H]2[C@H](O)[C@H](O)[C@@H](O)[C@H](O)[C@H]2O)[C@@H](O)[C@H](O)[C@@H]1O)[C@H](O)[C@H](O)CCCCCCCCCCCCCC; synonyms M(IP)2C (t18:0)(2-); inositolphospho-1->6-mannosyl-alpha-1->6-inositol-1-phosphoceramide(t18:0)(2-); ChEBI 166918; reaction: H2O + an inositol phosphomannosyl-alpha-1->6-inositol-1-phospho-N-acyl-4R-hydroxysphinganine <=> H+ + Ceramide II + alpha-D-mannosyl-di-(inositol-1-phosphate) (rxn56072)